Reaction: 3-methylbutanol (MNXM1670) [side 1] = 3-methylbutanol (MNXM1670) [side 2]
Mass and charge balanced. Transport between compartments.
Compounds:
- 3-methylbutanol (MNXM1670; chebi:15837), C5H12O, charge 0, SMILES CC(C)CCO

The same reaction in each source database:
- BiGG: Isoamyl alcohol C5H12O [model boundary] = Isoamyl alcohol C5H12O [extracellular]
- BiGG: Isoamyl alcohol C5H12O [extracellular] = Isoamyl alcohol C5H12O [cytosol]
- BiGG: Isoamyl alcohol C5H12O [mitochondrion] = Isoamyl alcohol C5H12O [cytosol]
- ModelSEED: Isoamyl alcohol [inside] = Isoamyl alcohol [outside]

Names: Isoamyl alcohol exchange; Isoamyl alcohol transport extracellular; Isoamyl alcohol transport mitochondrial; isoamyl alcohol transport (extracellular); IAMOHt; isoamyl alcohol transport; isoamyl alcohol transport (mitochondrial); IAMOHtm

Source identifiers: BiGG EX_iamoh_e, BiGG IAMOHt, BiGG IAMOHtm, ModelSEED rxn13316, ModelSEED rxn13317
MetaNetX MNXR100775
